A mathematical model


Rules and equations
- d(v)/dt = (-ik - ina - il + iapp) / cm
- d(m)/dt = am(v) * (1 - m) - bm(v) * m
- d(n)/dt = an(v) * (1 - n) - bn(v) * n
- d(h)/dt = ah(v) * (1 - h) - bh(v) * h
- (variable not named in the file) = 0.1 * (25 - v) / (exp((25 - v) / 10) - 1)
- (variable not named in the file) = 4 * exp((-v) / 18)
- (variable not named in the file) = 0.07 * exp((-v) / 20)
- (variable not named in the file) = 1 / (exp((30 - v) / 10) + 1)
- (variable not named in the file) = 0.01 * (10 - v) / (exp((10 - v) / 10) - 1)
- (variable not named in the file) = 0.125 * exp((-v) / 80)
- (variable not named in the file) = vext * sin(2 * pi * freq / 1000 * t)
- ik = gk * n^4 * (v + vex(t) - vk)
- ina = gna * m^3 * h * (v + vex(t) - vna)
- il = gl * (v + vex(t) - vl)
- vex = vex(t)

Functions
- max(x, y) = {x if x > y; otherwise y}
- min(x, y) = {x if x < y; otherwise y}
- heav(x) = {0 if x < 0; 1 if x > 0}

Parameters
V = 0; m = 0.052; h = 0.596; n = 0.317; Vext = 8; iapp = 1; freq = 0.3; VNa = 115; VK = -12; VL = 10.599; gNa = 120; gK = 36
gL = 0.3; cm = 1; v

This is HH-ext.ode (SBML model, repository matthiaskoenig/sbmlutils).



XPP model
This model was converted from XPP ode format to SBML using sbmlutils-0.1.5a6.
# HH-ext.ode: an XppAut file for the Hodgkin-Huxley equations # + strength of external electrical field # time in msec, voltage in mV and frequency in Hz
# initial conditions init V=0, m=0.052, h=0.596, n=0.317
# the parameters param Vext=8, iapp=1, freq=0.3 param VNa=115,VK=-12,VL=10.599, gNa=120 param gK=36, gL=0.3, cm=1
# time constants and steady state functions for gating variables am(v)=0.1*(25-v)/(exp((25-v)/10)-1) bm(v)=4*exp(-v/18) ah(v)=0.07*exp(-v/20) bh(v)=1/(exp((30-v)/10)+1) an(v)=0.01*(10-v)/(exp((10-v)/10)-1) bn(v)=0.125*exp(-v/80)
vex(t)=vext*(sin(2*pi*(freq/1000)*t)) ik=gk*n^4*(v+vex(t)-vk) ina=gna*m^3*h*(v+vex(t)-vna) il=gl*(v+vex(t)-vl)
# the equations v'=(-ik-ina-il+iapp)/cm m'=(am(v)*(1-m)-bm(v)*m) n'=(an(v)*(1-n)-bn(v)*n) h'=(ah(v)*(1-h)-bh(v)*h)
aux vex=vex(t)
# set xpp parameters @ total=25000, xp=t, yp=v, xlo=0, xhi=25000, ylo=-20, yhi=120, bounds=10000000, dt=0.01 @ maxstor=10000000 done
This file has been produced by sbmlutils.
Copyright © 2017 Matthias Koenig
Redistribution and use of any part of this model, with or without modification, are permitted provided that the following conditions are met:
Redistributions of this SBML file must retain the above copyright notice, this list of conditions and the following disclaimer.
Redistributions in a different form must reproduce the above copyright notice, this list of conditions and the following disclaimer in the documentation and/or other materials provided with the distribution.